Caption: p38-MAPK signal transduction pathway. Created with PowerPoint
Paper: Lycium L. flavonoids: extraction, purification, signal transduction pathways, and interactions with intestinal microbiota. Tian Lan, et al. NPJ Sci Food. 2026;10(NA). PMC13076785, F5
Pathway figure: p38-MAPK signal transduction pathway
